Organism: Homo sapiens

Steps (the source gives no order):

Step 1: SDK2 homophillic interaction
SDK1 and SDK2 are homophilic adhesion molecules. Cells expressing them exhibit a strong preference to interact exclusively with cells expressing the same sidekick form. The N-terminal four Ig domains are arranged in a horseshoe conformation and mediate homophilic adhesion, with Ig1-2 conferring the majority of binding affinity and differential specificity.
Equation: 2 SDK2 → Trans-homophilic SDK2 dimer
Location: plasma membrane
Where:
  Trans-homophilic SDK2 dimer = complex of 2 SDK2
PMID: 17307840, 12230981, 26287463

Step 2: SDK1 homophillic interaction
SDK1 and SDK2 are homophilic adhesion molecules. Cells expressing them exhibit a strong preference to interact exclusively with cells expressing the same sidekick form. The N-terminal four Ig domains are arranged in a horseshoe conformation and mediate homophilic adhesion, with Ig1-2 conferring the majority of binding affinity and differential specificity.
Equation: 2 SDK1(?-2213) → Trans-homophilic SDK1 dimer
Location: plasma membrane
Where:
  Trans-homophilic SDK1 dimer = complex of 2 SDK1(?-2213)
PMID: 17307840, 12230981, 26287463

Genes (2): SDK1, SDK2

Name of the pathway: SDK interactions
Reactome R-HSA-373756

Parent pathway: Cell-cell junction organization

Sidekick-1 (SDK1) and sidekick-2 (SDK2) are cell adhesion molecules of the immunoglobulin superfamily expressed by nonoverlapping subsets of retinal neurons. They have been shown to function as neuronal targeting molecules, guiding developing neurons to specific synapses.
SDKs are concentrated at synapses that connect SDK-expressing pre- and postsynaptic partners, suggesting that their homophilic adhesion properties promote formation or stabilization of synapses.
SDKs promotes lamina-specific synaptic connections in the retina and are specifically required for the formation of neuronal circuits that detect motion (Krishnaswamy et al. 2015).
PMID: 15703275, 12230981, 20219992, 20562105, 18216854, 27644106, 26287463